Reaction: CTP + 2'-Deoxycytidine <-> dCMP + CDP (SABIO-RK)

Homo sapiens: thymidine kinase (EC 2.7.1.21), TK2 (O00142). Source: Diverging Substrate Specificity of Pure Human Thymidine Kinases 1 and 2 Against Antiviral Dideoxynucleosides (PMID 2026611).
  - 2'-Deoxycytidine + CTP => CDP + dCMP; tissue spleen; rate law Michaelis-Menten; pH 8, 22 °C; concentration(2'-Deoxycytidine) 1e-05 M, Km(CTP) 9e-06 M
Mycoplasma mycoides: deoxycytidine kinase (EC 2.7.1.74), dGUOK (Q93IG4). Source: Kinetic mechanism of deoxyadenosine kinase from Mycoplasma determined by surface plasmon resonance technology (PMID 16401080).
  - CTP + 2'-Deoxycytidine => CDP + dCMP; cofactor Mg2+; rate law Michaelis-Menten; recombinant; pH 7.4, 22 °C; concentration(unknown compound) 0.02 mg/ml, concentration(2'-Deoxycytidine) 2e-06 to 0.0015 M, concentration(Mg2+) 0.002 M, Km(2'-Deoxycytidine) 0.000146 ± 1.8e-05 M, concentration(CTP) 0.001 M